MNXR174355: exo-1,4-beta-xylosidase

Reaction: beta-D-xylose = 1-4-D-xylooligosaccharides + H2O
Not balanced or not checked.
Compounds:
- beta-D-xylose (MNXM5071; chebi:28161), C5H10O5, charge 0, SMILES O[C@@H]1[C@@H](O)[C@H](O)OC[C@H]1O
- 1-4-D-xylooligosaccharides (MNXM739295; seedM:cpd21753), C20H32O17*2, charge 0, SMILES [*]O[C@@H]1OC[C@@H](O[C@@H]2OC[C@@H](O[C@@H]3OC[C@@H](O[C@@H]4OC[C@@H](O[*])[C@H](O)[C@H]4O)[C@H](O)[C@H]3O)[C@H](O)[C@H]2O)[C@H](O)[C@H]1O
- H2O (WATER; mnx:WATER), H2O, charge 0, SMILES [H]O[H]
EC numbers: 3.2.1.37 (xylan 1,4-beta-xylosidase)

The same reaction in each source database:
- ModelSEED rxn17960 (exo-1,4-beta-xylosidase; 1,4-beta-D-xylan xylohydrolase; 3.2.1.37-RXN.c; 4-beta-D-xylan xylohydrolase; beta-D-xylopyranosidase; beta-xylosidase; exo-1,4-beta-D-xylosidase; exo-1,4-xylosidase; xylan 1,4-beta-xylosidase; xylobiase): H2O + 1-4-D-xylooligosaccharides = beta-D-Xylose
